Methyloxaloacetate (cpd03591) in ModelSEED biochemistry

formula C5H4O5, charge -2, mass 144.0; SMILES C[C@H](C(=O)[O-])C(=O)C(=O)[O-]; InChIKey CXJNNMFPXAHDPF-REOHCLBHSA-L

Synonyms: 2-methyl-3-oxo-succinic acid; 2-methyl-3-oxosuccinate; 3-methyloxaloacetate; methyloxalo-acetate

KEGG C06030; MetaCyc METHYLOXALO-ACETATE; BiGG 2m3osuc

Formed in:
- 2-Oxoglutarate + L-threo-3-Methylaspartate <=> L-Glutamate + Methyloxaloacetate (rxn02976)
- NAD + beta-erythro-methylmalate <=> NADH + H+ + Methyloxaloacetate (rxn45477)
Consumed in:
- H+ + Methyloxaloacetate => CO2 + 2-Oxobutyrate (rxn00736, EC 4.1.1.3)